Organism: Azotobacter vinelandii AvOP
Source: RegPrecise 3
Regulator type: RNA regulatory element
Size: 1 genes in 1 operons
Method: comparative genomics reconstruction; positions are relative to the first gene's start codon

Regulated operons:
Operon COG2119
  Element: GCGCCGTCCTGGGGG... at -205 (score 30.9)
  COG2119 (Avin_41250): Probable transmembrane protein

Regulon: yybP-ykoY regulon
Regulator family: RF00080
Regulog: yybP-ykoY - Pseudomonadaceae
